Automatic matches of the figure's words to Homo sapiens gene names (unchecked): MAPK1, PIK3CA, AKT3, GSK3B, PIK3R6, AKT1, MAPK14, MAPK3, PIK3CG, PIK3R5, MAPK13, MAPK12, PIK3CB, PIK3CD, KEAP1, MAPK11, PIK3R4, AKT2, PIK3R3

Caption: (1) Hyperoside decreases the Keap1 protein level, most likely by facilitating Keap1 protein degradation, which resulted in a drop in Nrf2 protein degradation; (2) MicroRNA(s), which has been proposed to target Nrf2 mRNA by binding to its 3′-UTR and result in decreased levels of Nrf2 protein, might be involved in hyperoside-mediated increases in the Nrf2 mRNA level; (3) GSK-3β possibly acts as an integrator of a number of kinases such as ERK, p38 and other yet undefined signaling kinase(s) in hyperoside-mediated Nrf2 activation. All of the above mentionedmechanisms lead to increases in Nrf2 nuclear accumulation and Nrf2 target gene expression. (The dashed line highlights that this is a strong suggestion and has not been experimentally proven).
Paper: The Cytoprotective Effect of Hyperoside against Oxidative Stress Is Mediated by the Nrf2-ARE Signaling Pathway through GSK-3β Inactivation. Hai-Yan Xing, et al. PLoS One. 2015;10(12):e0145183. PMC4682950, Fig 9
Pathway figure: Cytoprotective Effect of Hyperoside against Oxidative Stress Is Mediated by the Nrf2-ARE Signaling Pathway through GSK-3B Inactivation
